chlorophyll synthetase	 (G4, UniProt Q38833)

Organism: Arabidopsis thaliana
Cofactors: Magnesium
EC: 2.5.1.62

Function
Chlorophyll synthetase is an enzyme in the chloroplast that catalyzes the conversion of chlorophyllide a into chlorophyll a in the chlorophyll a biosynthesis I pathway. It also catalyzes the conversion of chlorophyllide a and geranylgeranyl diphosphate into geranylgeranyl chlorophyll a in the chlorophyll a biosynthesis II pathway.

Reactions catalysed
chlorophyllide a  + Phytyl diphosphate + Hydrogen Ion <=> Chlorophyll a + Pyrophosphate
chlorophyllide a  + Geranylgeranyl-PP + Hydrogen Ion => geranylgeranyl-chlorophyll a + Pyrophosphate